Relations of Homo sapiens cis-aconitate(3-) in Recon X, through Pathway Commons
The pairs below are inferred automatically from reactions and complexes. Any citations are for those, not for the pair itself.

cis-aconitate(3-) is produced from citrate(3-) [PMID 15263083, 16511074]; isocitrate(3-) [PMID 15263083, 16511074].
cis-aconitate(3-) is used to produce citrate(3-) [PMID 15263083, 16511074]; isocitrate(3-) [PMID 15263083, 16511074].